Biosynthesis of secondary metabolites (part 2 of 2)
Source: KEGG, through Pathway Commons. Organism: Saccharomyces cerevisiae.
These relations were computed from reaction records, so a cited paper may support only one of the underlying steps.

Binary relations derived from the pathway's reactions:
C05848 is used to produce 4-hydroxybenzoic acid, all-trans-decaprenyl diphosphate, all-trans-polyprenyl diphosphate.
(6R)-5,10-methylenetetrahydrofolic acid is used to produce (6S)-5,6,7,8-tetrahydrofolic acid, 2-Dehydropantoate.
heme o is used to produce 2-trans,6-trans-farnesyl diphosphate, Heme, ferroheme a.
C06007 is used to produce (R)-3-Hydroxy-3-methyl-2-oxopentanoate, C00671.
L-histidinal is used to produce L-histidine.
C06006 is used to produce (R)-3-Hydroxy-3-methyl-2-oxopentanoate, 2-(1-hydroxyethyl)thiamine diphosphate, 2-oxobutanoic acid.
5-hydroxy-6-methoxy-3-methyl-2-octaprenyl-1,4-benzoquinone is used to produce 2-Polyprenyl-3-methyl-6-methoxy-1,4-benzoquinone, 2-hexaprenyl-6-methoxy-3-methyl-1,4-benzoquinone, S-adenosyl-L-homocysteine, ubiquinone-6, ubiquinone-8, ubiquinones.
5-[(5-phospho-1-deoxy-D-ribulos-1-ylimino)methylamino]-1-(5-phospho-beta-D-ribosyl)imidazole-4-carboxamide is used to produce AICA ribonucleotide, D-erythro-1-(imidazol-4-yl)glycerol 3-phosphate, L-glutamic acid.
Each of 2-hexaprenyl-6-methoxy-1,4-benzoquinone, 2-Polyprenyl-6-methoxy-1,4-benzoquinone is used to produce 2-Polyprenyl-3-methyl-6-methoxy-1,4-benzoquinone, 2-Polyprenyl-6-methoxyphenol, 2-hexaprenyl-6-methoxy-3-methyl-1,4-benzoquinone, 2-hexaprenyl-6-methoxyphenol, S-adenosyl-L-homocysteine.
dehydrodolichyl diphosphate is used to produce 2-trans,6-trans-farnesyl diphosphate, isopentenyl diphosphate.
beta-D-fructofuranose 1,6-bisphosphate is used to produce D-glyceraldehyde 3-phosphate, beta-D-fructofuranose 6-phosphate, dihydroxyacetone phosphate.
5-amino-1-(5-phospho-D-ribosyl)imidazole-4-carboxylic acid is used to produce 5-amino-1-(5-phospho-beta-D-ribosyl)imidazole, SAICAR.
2-hexaprenyl-6-methoxy-3-methyl-1,4-benzoquinone is used to produce 2-Polyprenyl-3-methyl-5-hydroxy-6-methoxy-1,4-benzoquinone, 2-Polyprenyl-6-methoxy-1,4-benzoquinone, 2-hexaprenyl-5-hydroxy-6-methoxy-3-methyl-1,4-benzoquinone, 2-hexaprenyl-6-methoxy-1,4-benzoquinone, 5-hydroxy-6-methoxy-3-methyl-2-octaprenyl-1,4-benzoquinone, S-adenosyl-L-methionine.
2-hexaprenyl-5-hydroxy-6-methoxy-3-methyl-1,4-benzoquinone is used to produce 2-hexaprenyl-6-methoxy-3-methyl-1,4-benzoquinone, S-adenosyl-L-homocysteine, ubiquinone-6, ubiquinone-8.
iron(2+) is used to produce Heme.
alpha-D-glucose 1-phosphate is used to produce D-glucopyranose 6-phosphate, alpha-D-glucose 6-phosphate.
D-glyceraldehyde 3-phosphate is used to produce 3-phospho-D-glyceroyl dihydrogen phosphate [PMID 183598, 2793178, 3170585, 7144574, 10714828, 18910716 and 1 more]; D-erythrose 4-phosphate, D-xylulose 5-phosphate, Indoleglycerol phosphate, L-serine, Ribose 5-phosphate, beta-D-fructofuranose 1,6-bisphosphate, beta-D-fructofuranose 6-phosphate.
1-(2-carboxyphenylamino)-1-deoxy-D-ribulose 5-phosphate is used to produce C04302, Indoleglycerol phosphate.
Glu-tRNA(Glu) is used to produce ATP, L-glutamic acid, tRNA(Glu).
tRNA(Glu) is used to produce Glu-tRNA(Glu), adenosine 5'-monophosphate.
4alpha-methyl-5alpha-ergosta-8,14,24(28)-trien-3beta-ol is used to produce 4alpha-Methylfecosterol, obtusifoliol.
oxaloacetic acid is used to produce citric acid, coenzyme A [PMID 9792662, 9809442]; ATP, IDP, phosphoenolpyruvic acid; (S)-malic acid [PMID 9792106, 16740313].
formic acid is used to produce 5-formamido-1-(5-phospho-D-ribosyl)imidazole-4-carboxamide, obtusifoliol.
anthranilic acid is used to produce L-glutamine, ammonia, chorismic acid.
Each of 4-hydroxybenzoic acid, all-trans-polyprenyl diphosphate, all-trans-decaprenyl diphosphate is used to produce  Nonaprenyl-4-hydroxybenzoate, C05848.
citric acid is used to produce acetyl-CoA, oxaloacetic acid [PMID 1371749, 23932781, 24286864]; acetic acid.
(S)-malic acid is used to produce oxaloacetic acid [PMID 9792106, 16740313].
2-oxobutanoic acid is used to produce C06006, L-threonine, thiamine(1+) diphosphate.
3-hydroxypyruvic acid is used to produce L-serine, glyoxylic acid.
keto-phenylpyruvic acid is used to produce L-phenylalanine.
isocitric acid is used to produce 2-oxoglutaric acid, oxalosuccinic acid.
2-oxoglutaric acid is used to produce (4-hydroxyphenyl)pyruvic acid, 4-methyl-2-oxopentanoic acid, L-glutamic acid, [Dihydrolipoyllysine-residue succinyltransferase] S-succinyldihydrolipoyllysine, isocitric acid; L-saccharopine [PMID 6434529, 10775527]; L-glutamic 5-semialdehyde [PMID 1737786, 6819292, 9514741].
3-Dehydroshikimate is used to produce 3-Dehydroquinate, pyrroloquinoline quinone, shikimic acid.
Aminofructose 6-phosphate is used to produce 1-deoxy-1-iminoerythritol 4-phosphate, sedoheptulose 7-phosphate.
1-deoxy-1-iminoerythritol 4-phosphate is used to produce Aminofructose 6-phosphate, Ribose 5-phosphate.
pyruvic acid is used to produce (4-hydroxyphenyl)pyruvic acid, 2-(1-hydroxyethyl)thiamine diphosphate, 3-methyl-2-oxobutanoic acid, L-alanine, L-cystathionine, L-glutamine, ammonia, chorismic acid.
(R)-3-Hydroxy-3-methyl-2-oxopentanoate is used to produce C06006, C06007.
3-Isopropylmalate is used to produce (2S)-2-isopropyl-3-oxosuccinic acid, 2-isopropylmaleic acid.
D-Mannose 1-phosphate is used to produce GDP-alpha-D-mannose.
ferroheme a is used to produce heme o.
perillic acid is used to produce perillyl aldehyde.
C03912 is used to produce 1,4-benzoquinone, L-proline.
5-phospho-beta-D-ribosylamine is used to produce N(1)-(5-phospho-D-ribosyl)glycinamide.
Glucose is used to produce D-glucopyranose 6-phosphate.
D-glucopyranose 6-phosphate is used to produce ATP, Glucose, alpha-D-glucose 1-phosphate; 1D-myo-inositol 3-phosphate [PMID 15024000].
N-(N-formylglycyl)-5-O-phosphono-beta-D-ribofuranosylamine is used to produce 10-formyltetrahydrofolic acid, 2-formamido-N(1)-(5-phospho-D-ribosyl)acetamidine, L-glutamic acid, N(1)-(5-phospho-D-ribosyl)glycinamide.
phosphoenolpyruvic acid is used to produce 7-phospho-2-dehydro-3-deoxy-D-arabino-heptonic acid, ATP, ITP, oxaloacetic acid.
(R)-pantothenic acid is used to produce Pantoate, beta-alanine.
D-erythrose 4-phosphate is used to produce 7-phospho-2-dehydro-3-deoxy-D-arabino-heptonic acid, D-glyceraldehyde 3-phosphate, beta-D-fructofuranose 6-phosphate, sedoheptulose 7-phosphate.
4-methyl-2-oxopentanoic acid is used to produce L-leucine.
2-trans,6-trans,10-trans-geranylgeranyl diphosphate is used to produce 2-trans,6-trans-farnesyl diphosphate, all-trans-hexaprenyl diphosphate, isopentenyl diphosphate.
6-phospho-D-gluconic acid is used to produce 6-O-phosphono-D-glucono-1,5-lactone, D-ribulose 5-phosphate.
precorrin-2 is used to produce S-adenosyl-L-methionine, sirohydrochlorin, uroporphyrinogen III.
7-methyl-3-oxooct-6-enoyl-CoA is used to produce 5-Methylhex-4-enoyl-CoA, acetyl-CoA.
ubiquinone-6 is used to produce 2-hexaprenyl-5-hydroxy-6-methoxy-3-methyl-1,4-benzoquinone, 5-hydroxy-6-methoxy-3-methyl-2-octaprenyl-1,4-benzoquinone, S-adenosyl-L-methionine.
Neuberg ester is used to produce beta-D-fructofuranose 1,6-bisphosphate, keto-D-fructose 1,6-bisphosphate.
ubiquinone-8 is used to produce 2-Polyprenyl-3-methyl-5-hydroxy-6-methoxy-1,4-benzoquinone, 2-hexaprenyl-5-hydroxy-6-methoxy-3-methyl-1,4-benzoquinone, 5-hydroxy-6-methoxy-3-methyl-2-octaprenyl-1,4-benzoquinone, S-adenosyl-L-methionine.
C04302 is used to produce 1-(2-carboxyphenylamino)-1-deoxy-D-ribulose 5-phosphate.
1-(5-phospho-beta-D-ribosyl)-ATP is used to produce 1-(5-phospho-beta-D-ribosyl)-5'-AMP.
oxalosuccinic acid is used to produce isocitric acid.
4alpha-Methylfecosterol is used to produce 4alpha-methyl-5alpha-ergosta-8,14,24(28)-trien-3beta-ol.
Enzyme N6-(lipoyl)lysine is used to produce [Dihydrolipoyllysine-residue (2-methylpropanoyl)transferase] S-(2-methylbutanoyl)dihydrolipoyllysine, [Dihydrolipoyllysine-residue acetyltransferase] S-acetyldihydrolipoyllysine, [Dihydrolipoyllysine-residue succinyltransferase] S-succinyldihydrolipoyllysine, thiamine(1+) diphosphate.
Enzyme N6-(dihydrolipoyl)lysine is used to produce Enzyme N6-(lipoyl)lysine, [Dihydrolipoyllysine-residue (2-methylpropanoyl)transferase] S-(2-methylbutanoyl)dihydrolipoyllysine, [Dihydrolipoyllysine-residue acetyltransferase] S-acetyldihydrolipoyllysine, [Dihydrolipoyllysine-residue succinyltransferase] S-succinyldihydrolipoyllysine, coenzyme A.
2-Methyl-1-hydroxybutyl-ThPP is used to produce C00671, [Dihydrolipoyllysine-residue (2-methylpropanoyl)transferase] S-(2-methylbutanoyl)dihydrolipoyllysine, thiamine(1+) diphosphate.
[Dihydrolipoyllysine-residue (2-methylpropanoyl)transferase] S-(2-methylbutanoyl)dihydrolipoyllysine is used to produce (S)-2-methylbutanoyl-CoA, 2-Methyl-1-hydroxybutyl-ThPP, Enzyme N6-(dihydrolipoyl)lysine, Enzyme N6-(lipoyl)lysine.
[Dihydrolipoyllysine-residue succinyltransferase] S-succinyldihydrolipoyllysine is used to produce 2-oxoglutaric acid, Enzyme N6-(dihydrolipoyl)lysine, Enzyme N6-(lipoyl)lysine, succinyl-CoA.
[Dihydrolipoyllysine-residue acetyltransferase] S-acetyldihydrolipoyllysine is used to produce Enzyme N6-(dihydrolipoyl)lysine, acetyl-CoA.
5-Methylhex-4-enoyl-CoA is used to produce 7-methyl-3-oxooct-6-enoyl-CoA, coenzyme A.
5-Methyl-3-oxo-4-hexenoyl-CoA is used to produce 3-methylbut-2-enoyl-CoA, acetyl-CoA.
2-Polyprenyl-3-methyl-6-methoxy-1,4-benzoquinone is used to produce 2-Polyprenyl-3-methyl-5-hydroxy-6-methoxy-1,4-benzoquinone, 2-Polyprenyl-6-methoxy-1,4-benzoquinone, 2-hexaprenyl-6-methoxy-1,4-benzoquinone, 5-hydroxy-6-methoxy-3-methyl-2-octaprenyl-1,4-benzoquinone, S-adenosyl-L-methionine.
2-Polyprenyl-3-methyl-5-hydroxy-6-methoxy-1,4-benzoquinone is used to produce 2-Polyprenyl-3-methyl-6-methoxy-1,4-benzoquinone, 2-hexaprenyl-6-methoxy-3-methyl-1,4-benzoquinone, S-adenosyl-L-homocysteine, ubiquinone-8, ubiquinones.
Cytochrome cL is used to produce Reduced cytochrome cL, acetaldehyde.
Reduced cytochrome cL is used to produce Cytochrome cL, ethanol.
(S)-2-methylbutanoyl-CoA is used to produce [Dihydrolipoyllysine-residue (2-methylpropanoyl)transferase] S-(2-methylbutanoyl)dihydrolipoyllysine, coenzyme A.
thiamine(1+) diphosphate is used to produce 2-(1-hydroxyethyl)thiamine diphosphate, 2-Methyl-1-hydroxybutyl-ThPP, 2-oxobutanoic acid, Enzyme N6-(lipoyl)lysine.
2-(1-hydroxyethyl)thiamine diphosphate is used to produce C06006, [Dihydrolipoyllysine-residue acetyltransferase] S-acetyldihydrolipoyllysine, pyruvic acid, thiamine(1+) diphosphate.
ADH1 controls production of Cytochrome cL, Reduced cytochrome cL, acetaldehyde, ethanol, ferricytochrome c, ferrocytochrome c.
ADH7 controls production of acetaldehyde, ethanol.
ARG1 controls production of (N(omega)-L-arginino)succinic acid, L-aspartic acid, L-citrulline, adenosine 5'-monophosphate.
ARG2 controls production of L-glutamic acid, N-Acetyl-L-glutamate, acetyl-CoA, coenzyme A.
BTS1 controls production of 2-trans,6-trans,10-trans-geranylgeranyl diphosphate, isopentenyl diphosphate; 2-trans,6-trans-farnesyl diphosphate [PMID 9741684, 10026212, 16684881].
IMD3 controls production of 5'-xanthylic acid [PMID 7903306]; IMP [PMID 218932, 12009299, 16359702].
LEU1 controls production of 2-isopropylmaleic acid, 3-Isopropylmalate, alpha-Isopropylmalate.
COQ2 controls production of  Nonaprenyl-4-hydroxybenzoate, 4-hydroxybenzoic acid, C05848, all-trans-decaprenyl diphosphate, all-trans-hexaprenyl diphosphate, all-trans-nonaprenyl diphosphate, all-trans-polyprenyl diphosphate.
COQ3 controls production of 2-Polyprenyl-3-methyl-5-hydroxy-6-methoxy-1,4-benzoquinone, 2-hexaprenyl-5-hydroxy-6-methoxy-3-methyl-1,4-benzoquinone, 3,4-dihydroxy-5-polyprenylbenzoate, 3-Polyprenyl-4-hydroxy-5-methoxybenzoate, 3-hexaprenyl-4,5-dihydroxybenzoic acid, 3-hexaprenyl-4-hydroxy-5-methoxybenzoic acid, 5-hydroxy-6-methoxy-3-methyl-2-octaprenyl-1,4-benzoquinone, S-adenosyl-L-methionine, ubiquinone-6, ubiquinone-8, ubiquinones; S-adenosyl-L-homocysteine [PMID 10777520].
COQ5 controls production of 2-Polyprenyl-3-methyl-6-methoxy-1,4-benzoquinone, 2-Polyprenyl-6-methoxy-1,4-benzoquinone, 2-hexaprenyl-6-methoxy-1,4-benzoquinone, 2-hexaprenyl-6-methoxy-3-methyl-1,4-benzoquinone, S-adenosyl-L-methionine; S-adenosyl-L-homocysteine [PMID 9083049].
COQ6 controls production of 2-Polyprenyl-6-methoxy-1,4-benzoquinone, 2-Polyprenyl-6-methoxyphenol, 2-hexaprenyl-6-methoxy-1,4-benzoquinone, 2-hexaprenyl-6-methoxyphenol.
COX10 controls production of 2-trans,6-trans-farnesyl diphosphate, Heme; heme o [PMID 8078902, 9177788].
COX15 controls production of ferroheme a, heme o.
BAT1 controls production of 4-methyl-2-oxopentanoic acid, C00671, L-alanine, L-glutamic acid, L-isoleucine, L-leucine, L-valine, ammonia, pyruvic acid; 3-methyl-2-oxobutanoic acid [PMID 9165094, 11264579, 12269802, 16141215].
FBP1 controls production of adenosine 5'-monophosphate, beta-D-fructofuranose 1,6-bisphosphate, beta-D-fructofuranose 6-phosphate, keto-D-fructose 1,6-bisphosphate.
GAD1 controls production of beta-alanine.
HMG1 controls production of (R)-mevalonic acid, coenzyme A [PMID 1967820, 10698924]; (3S)-3-hydroxy-3-methylglutaryl-CoA.
IDH2 controls production of isocitric acid; 2-oxoglutaric acid [PMID 14555658, 16737955, 17432878, 20435888].
IDI1 controls production of prenyl diphosphate [PMID 8806705]; isopentenyl diphosphate.
MDH1 controls production of oxaloacetic acid [PMID 9792106, 16740313]; (S)-malic acid.
PCK1 controls production of IDP, ITP, oxaloacetic acid, phosphoenolpyruvic acid.
PGM1 controls production of D-glucopyranose 6-phosphate, alpha-D-glucose 1-phosphate, alpha-D-glucose 6-phosphate.
POT1 controls production of 3-methylbut-2-enoyl-CoA, 5-Methyl-3-oxo-4-hexenoyl-CoA, 5-Methylhex-4-enoyl-CoA, 7-methyl-3-oxooct-6-enoyl-CoA, coenzyme A; acetyl-CoA [PMID 1679347, 8656081, 11734571].
TRP1 controls production of 1-(2-carboxyphenylamino)-1-deoxy-D-ribulose 5-phosphate, C04302.
TRP3 controls production of 1-(2-carboxyphenylamino)-1-deoxy-D-ribulose 5-phosphate, Indoleglycerol phosphate, L-glutamic acid, L-glutamine, ammonia, anthranilic acid, chorismic acid, pyruvic acid.
2-hexaprenyl-6-methoxyphenol reacts with 2-Polyprenyl-6-methoxyphenol.
2-Dehydropantoate reacts with (6S)-5,6,7,8-tetrahydrofolic acid.
5-amino-1-(5-phospho-beta-D-ribosyl)imidazole reacts with ADP, carbon dioxide, phosphoric acid.
Pantoate reacts with beta-alanine.
acceptor reacts with succinic acid.
acetaldehyde reacts with Reduced cytochrome cL, ferrocytochrome c.
coenzyme A reacts with acetic acid [PMID 10843999]; (R)-mevalonic acid, 5-Methyl-3-oxo-4-hexenoyl-CoA, 7-methyl-3-oxooct-6-enoyl-CoA, ITP, N-Acetyl-L-glutamate, [Dihydrolipoyllysine-residue (2-methylpropanoyl)transferase] S-(2-methylbutanoyl)dihydrolipoyllysine, [Dihydrolipoyllysine-residue acetyltransferase] S-acetyldihydrolipoyllysine, [Dihydrolipoyllysine-residue succinyltransferase] S-succinyldihydrolipoyllysine, succinic acid; citric acid [PMID 1371749, 23932781, 24286864].
acetyl-CoA reacts with 3-methylbut-2-enoyl-CoA, 5-Methylhex-4-enoyl-CoA, ADP, Enzyme N6-(dihydrolipoyl)lysine, L-glutamic acid, adenosine 5'-monophosphate, diphosphoric acid, phosphoric acid; oxaloacetic acid [PMID 9792662, 9809442].
acetic acid reacts with L-ornithine, oxaloacetic acid.
succinyl-CoA reacts with ADP [PMID 9765290, 9765291, 10727444, 13181903, 15234968, 15877282]; Enzyme N6-(dihydrolipoyl)lysine, IDP, phosphoric acid.
S-adenosyl-L-methionine reacts with 2-Polyprenyl-3-methyl-5-hydroxy-6-methoxy-1,4-benzoquinone, 2-Polyprenyl-6-methoxy-1,4-benzoquinone, 2-hexaprenyl-5-hydroxy-6-methoxy-3-methyl-1,4-benzoquinone, 2-hexaprenyl-6-methoxy-1,4-benzoquinone, 3,4-dihydroxy-5-polyprenylbenzoate, 3-hexaprenyl-4,5-dihydroxybenzoic acid, 5-hydroxy-6-methoxy-3-methyl-2-octaprenyl-1,4-benzoquinone, L-homocysteine, coproporphyrinogen III, uroporphyrinogen III.
glycine reacts with 3-hydroxypyruvic acid, 5-phospho-beta-D-ribosylamine.
protoporphyrin reacts with hydrogen peroxide, iron(2+).
protoporphyrinogen reacts with 5'-deoxyadenosine, L-methionine, carbon dioxide.
coproporphyrinogen III reacts with carbon dioxide.
Each of squalene, presqualene diphosphate, tRNA containing 6-isopentenyladenosine, L-asparagine, heme o, dehydrodolichyl diphosphate, Glu-tRNA(Glu) reacts with diphosphoric acid.
Each of L-leucine, L-lysine reacts with 2-oxoglutaric acid.
C00671 reacts with ammonia, thiamine(1+) diphosphate.
(6S)-5,6,7,8-tetrahydrofolic acid reacts with 2-Dehydropantoate, 5-formamido-1-(5-phospho-D-ribosyl)imidazole-4-carboxamide, L-methionine, N-(N-formylglycyl)-5-O-phosphono-beta-D-ribofuranosylamine.
10-formyltetrahydrofolic acid reacts with N(1)-(5-phospho-D-ribosyl)glycinamide [PMID 2147474, 11381136, 12450384, 18388293]; AICA ribonucleotide [PMID 8567683, 11096114, 18388293].
5-methyltetrahydrofolic acid reacts with L-homocysteine.
(N(omega)-L-arginino)succinic acid reacts with adenosine 5'-monophosphate, diphosphoric acid.
sedoheptulose 7-phosphate reacts with D-glyceraldehyde 3-phosphate [PMID 8300619, 9357955, 10869557, 11283793]; 1-deoxy-1-iminoerythritol 4-phosphate.
L-ornithine reacts with urea; carbamoyl phosphate [PMID 6372096, 11237854]; 2-oxoglutaric acid [PMID 1737786, 6819292, 9514741].
succinic acid reacts with 1,4-benzoquinone, ITP.
GDP-alpha-D-mannose reacts with diphosphoric acid, phosphoric acid.
Each of 4-phospho-L-aspartic acid, beta-D-glucose reacts with ADP.
Neuberg ester reacts with beta-D-fructofuranose 6-phosphate.
ferricytochrome c reacts with ethanol.
(4-hydroxyphenyl)pyruvic acid reacts with L-alanine, carbon dioxide.
L-glutamic acid reacts with 2-formamido-N(1)-(5-phospho-D-ribosyl)acetamidine, ADP, L-allysine, L-glutamic 5-semialdehyde, anthranilic acid, phosphoric acid, pyruvic acid, tRNA(Glu).
adenosine 5'-monophosphate reacts with Glu-tRNA(Glu), L-asparagine, alpha-D-glucose 6-phosphate, beta-D-fructofuranose 1,6-bisphosphate, beta-D-glucose 6-phosphate, diphosphoric acid.
ITP reacts with oxaloacetic acid.
prenyl diphosphate reacts with transfer RNA.
beta-D-fructofuranose 6-phosphate reacts with ADP, D-erythrose 4-phosphate, D-glyceraldehyde 3-phosphate, Neuberg ester.
Each of dihydroxyacetone phosphate, L-tryptophan reacts with D-glyceraldehyde 3-phosphate.
shikimic acid reacts with pyrroloquinoline quinone.
ammonia reacts with 2-oxobutanoic acid, 3-methyl-2-oxobutanoic acid, 4-methyl-2-oxopentanoic acid, L-aspartic acid, L-homocysteine, chorismic acid, keto-phenylpyruvic acid, preuroporphyrinogen, pyruvic acid.
 Nonaprenyl-4-hydroxybenzoate reacts with  Nonaprenyl-4-hydroxybenzoate, C05848, diphosphoric acid.
ethanol reacts with Cytochrome cL.
alpha-D-ribose 1-phosphate reacts with 9H-xanthine, Xanthine.
D-xylulose 5-phosphate reacts with D-erythrose 4-phosphate, Ribose 5-phosphate.
L-citrulline reacts with L-aspartic acid, phosphoric acid.
ubiquinones reacts with S-adenosyl-L-homocysteine, ubiquinone-8.
Each of L-valine, anthranilic acid reacts with pyruvic acid.
Each of L-arginine, hydrogen donor reacts with fumaric acid.
1,4-benzoquinone reacts with L-proline.
carbon dioxide reacts with 2-(1-hydroxyethyl)thiamine diphosphate, 2-Methyl-1-hydroxybutyl-ThPP, 2-oxoglutaric acid, 5'-deoxyadenosine, IDP, Indoleglycerol phosphate, L-methionine, [Dihydrolipoyllysine-residue succinyltransferase] S-succinyldihydrolipoyllysine, isopentenyl diphosphate, phosphoenolpyruvic acid, putrescine.
3-methyl-2-oxobutanoic acid reacts with (6R)-5,10-methylenetetrahydrofolic acid, L-alanine.
isopentenyl diphosphate reacts with 2-trans,6-trans,10-trans-geranylgeranyl diphosphate, ADP, phosphoric acid; 2-trans,6-trans-farnesyl diphosphate [PMID 7374371, 14652022, 16262699, 17916383, 21295283, 21572394].
L-methionine reacts with 5'-deoxyadenosine, S-adenosyl-L-homocysteine, tetrahydropteroyltri-L-glutamic acid.
S-adenosyl-L-homocysteine reacts with 2-Polyprenyl-3-methyl-6-methoxy-1,4-benzoquinone, 2-hexaprenyl-6-methoxy-3-methyl-1,4-benzoquinone, 3-Polyprenyl-4-hydroxy-5-methoxybenzoate, 3-hexaprenyl-4-hydroxy-5-methoxybenzoic acid, precorrin-2, ubiquinone-6, ubiquinone-8.
ADP reacts with 2-formamido-N(1)-(5-phospho-D-ribosyl)acetamidine, 5-formamido-1-(5-phospho-D-ribosyl)imidazole-4-carboxamide, D-glucopyranose 6-phosphate, N(1)-(5-phospho-D-ribosyl)glycinamide, N-acetyl-L-gamma-glutamyl phosphate, SAICAR, alpha-D-glucose, alpha-D-glucose 6-phosphate, oxaloacetic acid, phosphoenolpyruvic acid.
3-hexaprenyl-4-hydroxy-5-methoxybenzoic acid reacts with 3-Polyprenyl-4-hydroxy-5-methoxybenzoate.
glyoxylic acid reacts with L-serine.
L-aspartic acid reacts with 5-amino-1-(5-phospho-D-ribosyl)imidazole-4-carboxylic acid, L-glutamine.
L-serine reacts with Indoleglycerol phosphate.
chorismic acid reacts with L-glutamine.
2-trans,6-trans-farnesyl diphosphate reacts with Heme [PMID 8078902, 9177788].
all-trans-hexaprenyl diphosphate reacts with 4-hydroxybenzoic acid, all-trans-decaprenyl diphosphate, diphosphoric acid.
L-homocysteine reacts with 5-methyltetrahydropteroyltri-L-glutamic acid, pyruvic acid.
hydroquinone reacts with C03912, fumaric acid.
Ribose 5-phosphate reacts with Aminofructose 6-phosphate.
IDP reacts with phosphoenolpyruvic acid, phosphoric acid.
L-tyrosine reacts with 2-oxoglutaric acid, pyruvic acid.
Each of 3-Dehydroquinate, xanthosine, 7-phospho-2-dehydro-3-deoxy-D-arabino-heptonic acid, SAICAR, N(1)-(5-phospho-D-ribosyl)glycinamide, 5-formamido-1-(5-phospho-D-ribosyl)imidazole-4-carboxamide, 2-formamido-N(1)-(5-phospho-D-ribosyl)acetamidine reacts with phosphoric acid.
fumaric acid reacts with AICA ribonucleotide.
L-glutamine reacts with 5-[(5-phospho-1-deoxy-D-ribulos-1-ylimino)methylamino]-1-(5-phospho-beta-D-ribosyl)imidazole-4-carboxamide, N-(N-formylglycyl)-5-O-phosphono-beta-D-ribofuranosylamine.
3-hexaprenyl-4,5-dihydroxybenzoic acid reacts with 3,4-dihydroxy-5-polyprenylbenzoate.
all-trans-nonaprenyl diphosphate reacts with 4-hydroxybenzoic acid.
pyrroloquinoline quinol reacts with 3-Dehydroshikimate.
Each of AICA ribonucleotide, 4alpha-methyl-5alpha-ergosta-8,14,24(28)-trien-3beta-ol reacts with formic acid.
C05848 reacts with  Nonaprenyl-4-hydroxybenzoate, diphosphoric acid.
phosphoric acid reacts with 3-Dehydroquinate, D-glyceraldehyde 3-phosphate, oxaloacetic acid.
Each of C06006, pyruvic acid, [Dihydrolipoyllysine-residue (2-methylpropanoyl)transferase] S-(2-methylbutanoyl)dihydrolipoyllysine reacts with thiamine(1+) diphosphate.
5-hydroxy-6-methoxy-3-methyl-2-octaprenyl-1,4-benzoquinone reacts with 2-Polyprenyl-3-methyl-5-hydroxy-6-methoxy-1,4-benzoquinone, 2-hexaprenyl-5-hydroxy-6-methoxy-3-methyl-1,4-benzoquinone.
2-hexaprenyl-6-methoxy-1,4-benzoquinone reacts with 2-Polyprenyl-6-methoxy-1,4-benzoquinone.
2-hexaprenyl-6-methoxy-3-methyl-1,4-benzoquinone reacts with 2-Polyprenyl-3-methyl-6-methoxy-1,4-benzoquinone.
diphosphoric acid reacts with  Nonaprenyl-4-hydroxybenzoate, 2-trans,6-trans,10-trans-geranylgeranyl diphosphate, C05848.
4-hydroxybenzoic acid reacts with all-trans-polyprenyl diphosphate; all-trans-decaprenyl diphosphate [PMID 15153069, 17916383].
2-oxobutanoic acid reacts with 2-(1-hydroxyethyl)thiamine diphosphate.
2-oxoglutaric acid reacts with Enzyme N6-(lipoyl)lysine.
 Nonaprenyl-4-hydroxybenzoate reacts with  Nonaprenyl-4-hydroxybenzoate, C05848.
phosphoenolpyruvic acid reacts with D-erythrose 4-phosphate.
 Nonaprenyl-4-hydroxybenzoate reacts with C05848.
ubiquinone-6 reacts with ubiquinone-8.
all-trans-polyprenyl diphosphate reacts with all-trans-decaprenyl diphosphate.
Enzyme N6-(lipoyl)lysine reacts with 2-(1-hydroxyethyl)thiamine diphosphate, 2-Methyl-1-hydroxybutyl-ThPP.
Enzyme N6-(dihydrolipoyl)lysine reacts with (S)-2-methylbutanoyl-CoA.